Text mining of the figure suggests these Homo sapiens genes: CD36, CD4, CCR5, IDE
Text mining of the figure suggests these Mus musculus genes: Cd36, Cd4, Ccr5, Ide

Caption: Phagocytosed Aβ fibrils can be retrograde transported into aggresome and then refolding occurs with the help of chaperone molecules such as Hsp70; later they can be degraded by IDE or lysosomal enzymes, or excytosed. Endocytosed Aβ fibrils can also be degraded via endosome-lysosome pathway. HIV might impair Aβ fibrils degradation in macrophage through elevating TNF-α and IFN-γ (inhibitory for Aβ fibrils degradation), decreasing IL-4 and IL-10 (stimulatory for Aβ fibrils degradation), and blocking endosome-lysosomal pathway, raising a possibility that Aβ may be co-leased with virions into extracelluar space where it can serve as a seed for fibrillogenesis.
Paper: The comorbidity of HIV-associated neurocognitive disorders and Alzheimer’s disease: a foreseeable medical challenge in post-HAART era. Jiqing Xu, et al. J Neuroimmune Pharmacol. ;4(2):200-212. PMC2682636, F4
Pathway figure: The comorbidity of HIV-associated neurocognitive disorders and Alzheimer’s disease: a foreseeable medical challenge in post-HAART era
